two-component system, NarL family, nitrate/nitrite response regulator NarP
KEGG ortholog K07685
Symbol: narP

[Pathways]
Two-component system (map02020)

[Functional classification]
KEGG Orthology (KO) > Brite Hierarchies > Protein families: signaling and cellular processes > Two-component system
Two-component system > NarL family > NarQ-NarP (nitrate respiration)

[Genes in model organisms]
Escherichia coli K-12 MG1655: narP

[Cross-references]
COG: COG2197
GO: 0000156

[References]
Lin AV and Stewart V. Functional roles for the GerE-family carboxyl-terminal domains of nitrate response regulators NarL and NarP of Escherichia coli K-12. Microbiology 156:2933-43 (2010) doi:10.1099/mic.0.040469-0
